Gene list: LISTER_DDC_DN
Species: Arabidopsis thaliana
Database: PlantGSEA
Description: Ddc downregulated (TableS11 PubmedID:18423832)
Collection: Literature

Genes (88):
AT4G27590, STR16, AT4G27450, AT4G39955, AT2G38030, GRP3S, UGT74E2, LHB1B1, GolS1, GSTU24, AT1G30760, DEL2, RD28, UGT87A2, AT5G14510, AT3G44220, scpl47, AT3G13610, ENODL17, AT2G28085, AT1G54740, SBP2, AT1G23130, MBP2, AT2G20670,
TED6, AT1G33811, ACHT5, AT3G63390, AT4G10290, BAM5, AT5G53710, CLE42, AT1G12010, AT3G28220, RUL1, MIR447b, UMAMIT31, WES1, AT2G42170, ATAF1, AT2G03660, AT1G06620, AT4G04925, VSP2, BT5, CYP714A1, AT4G17370, IAGLU, AT1G76590,
AT1G49500, AT2G38870, AT4G16240, XSP1, ARGAH2, AT2G14800, AT5G20670, AIG2, ESP, AT3G60690, AT1G14205, ATCG00390, AT1G30820, AT1G22550, NRPD7, AT3G27030, AT1G15180, AT5G58495, NAC073, AT3G11680, AT5G03350, AMP1, SEN1, NIT2, CAB2,
AT3G15450, UGT74F2, UGT75B1, RD26, AT4G15680, ZW9, TRE1, AT3G07510, XCP1, AT1G52000, CYP81D11, PIP2B, DML1
